kinesin family member 11
KEGG ortholog K10398
Symbol: KIF11, EG5

Pathways:
* Motor proteins (map04814)

Diseases:
* Microcephaly with or without chorioretinopathy, lymphedema, or mental retardation (H01876)

Functional classification:
* KEGG Orthology (KO) > Brite Hierarchies > Protein families: genetic information processing > Chromosome and associated proteins
* KEGG Orthology (KO) > Brite Hierarchies > Protein families: signaling and cellular processes > Cytoskeleton proteins
* Chromosome and associated proteins > Eukaryotic type > Centrosome formation proteins > Spindle formation proteins
* Cytoskeleton proteins > Eukaryotic cytoskeleton proteins > Microtubules > Tubulin-binding proteins > Kinesins

Genes in model organisms:
* Homo sapiens (human): KIF11
* Mus musculus (house mouse): Kif11
* Drosophila melanogaster (fruit fly): Klp61F
* Caenorhabditis elegans (nematode): bmk-1
* Saccharomyces cerevisiae (budding yeast): KIP1, CIN8
* Arabidopsis thaliana (thale cress): AT2G28620, AT2G36200, AT2G37420, AT3G45850
* Rattus norvegicus (rat): Kif11
* Danio rerio (zebrafish): kif11
* Schizosaccharomyces pombe (fission yeast): cut7
* Oryza sativa japonica (Japanese rice): 107278712, KIN5A, KIN5C

Cross-references:
* GO: 0003777

References:
* Rapley J et al. The NIMA-family kinase Nek6 phosphorylates the kinesin Eg5 at a novel site necessary for mitotic spindle formation. J Cell Sci 121:3912-21 (2008) doi:10.1242/jcs.035360
